Automatic matches of the figure's words to Homo sapiens gene names (unchecked): DECR1, SMAD1, SMAD4, SMAD5, SMAD6, SMAD7, SMAD9, SMAD2, SMAD3, TGFB1, TGFB2, TGFB3, NFKB1, WNT1, WNT2, WNT2B, WNT3, WNT3A, WNT4, WNT6, WNT7A, WNT7B, WNT8A, WNT8B, WNT9A, WNT9B, WNT10A, WNT10B, WNT11, WNT16, WNT5A, WNT5B, CTNNB1, HIF1A, NOS3, ENO4

Caption: Redox signaling–driven endothelial-to-mesenchymal transition (EndMT) links vascular dysfunction to VCID–related neurovascular injury. Conceptual overview illustrating how redox imbalance promotes endothelial-to-mesenchymal transition (EndMT) and contributes to neurovascular dysfunction associated with vascular cognitive impairment and dementia (VCID). Upstream oxidative stress arising from mitochondrial reactive oxygen species (mtROS), NADPH oxidase (NOX) activity, and uncoupled endothelial nitric oxide synthase (eNOS) enhances reactive oxygen species (ROS) signaling, which activates interconnected amplification pathways including transforming growth factor-β (TGF-β)/Smad, nuclear factor kappa-B (NF-κB), Wnt/β-catenin, and hypoxia-inducible factor-1α (HIF-1α). These transcriptional programs drive endothelial phenotypic reprogramming characterized by reduced endothelial markers and increased mesenchymal features (e.g., α-smooth muscle actin [α-SMA], vimentin, and extracellular matrix [ECM] components), accompanied by heightened pro-inflammatory signaling. EndMT-mediated vascular remodeling promotes ECM deposition, vascular stiffening, and chronic hypoperfusion, while blood–brain barrier (BBB) disruption facilitates neuroinflammation, glial activation, immune responses, and neuronal injury. A feed-forward “vicious cycle” between oxidative stress and inflammatory signaling further stabilizes partial EndMT states, leading to impaired neurovascular coupling and progressive cognitive decline. The schematic highlights the hierarchical relationship between upstream redox triggers, transcriptional amplification nodes, vascular remodeling processes, and downstream neurovascular consequences in VCID. EndMT, endothelial-to-mesenchymal transition; VCID, vascular cognitive impairment and dementia; ROS, reactive oxygen species; mtROS, mitochondrial reactive oxygen species; NOX, NADPH oxidase; eNOS, endothelial nitric oxide synthase; TGF-β, transforming growth factor-beta; Smad, small mothers against decapentaplegic proteins; NF-κB, nuclear factor kappa-B; HIF-1α, hypoxia-inducible factor-1 alpha; ECM, extracellular matrix; α-SMA (ACTA2), alpha-smooth muscle actin; BBB, blood–brain barrier
Paper: EndMT in vascular cognitive impairment and dementia: mechanisms, evidence gaps, and therapeutic opportunities. Juhyun Song, et al. Mol Med. 2026;32(NA). PMC13285285, F3
Pathway figure: Redox signaling–driven endothelial-to-mesenchymal transition (EndMT) links vascular dysfunction to VCID–related neurovascular injury
